Reaction catalysed:
- heme b + 3 AH2 + 3 O2 + 3 H(+) = biliverdin IXdelta + CO + Fe(2+) + 3 A + 3 H2O
- heme b + 3 AH2 + 3 O2 + 2 H(+) = biliverdin IXbeta + CO + Fe(2+) + 3 A + 3 H2O
Rhea reactions: heme b + 3 AH2 + 3 O2 + 3 H(+) = biliverdin IXdelta + CO + Fe(2+) + 3 A + 3 H2O (RHEA:52224); heme b + 3 AH2 + 3 O2 + 2 H(+) = biliverdin IXbeta + CO + Fe(2+) + 3 A + 3 H2O (RHEA:52228)

Swiss-Prot proteins (2 in 2 organisms):
- Pseudomonas aeruginosa (strain ATCC 15692 / DSM 22644 / CIP 104116 / JCM 14847 / LMG 12228 / 1C / PRS 101 / PAO1): pigA (G3XCZ8)
- Vibrio cholerae serotype O1 (strain ATCC 39315 / El Tor Inaba N16961): hutZ (Q9KL41)

This is EC 1.14.99.58, heme oxygenase (biliverdin-IX-beta and delta-forming).
Class: Oxidoreductases (EC 1.-.-.-) > Acting on paired donors, with incorporation or reduction of molecular oxygen. The oxygen incorporated need not be derived from O2 (EC 1.14.-.-) > Miscellaneous (EC 1.14.99.-)
Comments:
- The enzyme, characterized from the bacterium Pseudomonas aeruginosa, differs from EC 1.14.15.20 in that the heme substrate is rotated by approximately 110 degrees within the active site, resulting in cleavage at a different part of the ring.
- It forms a mixture of about 70% biliverdin-IX-delta and 30% biliverdin-IX-beta.
